Organism: Homo sapiens
Source: CORUM
Purification: affinity chromatography technology
Reference: PMID 22203680

Subunits (3):
- BLOC1S1 (biogenesis of lysosomal organelles complex 1 subunit 1): Biogenesis of lysosome-related organelles complex 1 subunit 1
- BLOC1S4 (biogenesis of lysosomal organelles complex 1 subunit 4): Biogenesis of lysosome-related organelles complex 1 subunit 4
- BLOC1S6 (biogenesis of lysosomal organelles complex 1 subunit 6): Biogenesis of lysosome-related organelles complex 1 subunit 6

Complex: pallidin-Cappuccino-BLOS1 complex
Synonyms: BLOC1S6-BLOC1S4-BLOC1S1 subcomplex
